Organism: Escherichia coli K-12 MG1655
EC: 1.1.1.2
General function: Energy production and conversion
Specific function: NADP-dependent ADH activity

## Reactions
An alcohol + NADP => Aldehyde + NADPH (PMID 22102590)

## Metabolites
Aldehyde; Hydrogen ion; NADP; NADPH; Pyruvaldehyde

## Gene Ontology
Function: binding; catalytic activity; cation binding; ion binding; metal ion binding; oxidoreductase activity
Process: metabolic process; oxidation reduction

## References
PMID 9278503, PMID 16738553, PMID 15327949

Protein: Alcohol dehydrogenase yqhD (yqhD, b3011, UniProt Q46856)